A human signalling or metabolic network element (an asterisk marks a variant)

Definition
PRKN* // BAX -> CYCS == APAF1 -> CASP9 -> CASP3

Steps
(1) PRKN* has lost its interaction with BAX.
(2) BAX leads to CYCS.
(3) CYCS forms a complex with APAF1.
(4) APAF1 activates CASP9.
(5) CASP9 activates CASP3.

Variants
* 5071v1 (PRKN*)  PRKN mutation

Genes
* PRKN; parkin RBR E3 ubiquitin protein ligase (GeneID 5071)
* BAX; BCL2 associated X, apoptosis regulator (GeneID 581)
* CYCS; cytochrome c, somatic (GeneID 54205)
* APAF1; apoptotic peptidase activating factor 1 (GeneID 317)
* CASP9; caspase 9 (GeneID 842)
* CASP3; caspase 3 (GeneID 836)

This network is Mutation-inactivated PRKN to intrinsic apoptotic pathway.
KEGG network element N01049, Homo sapiens
Type: Variant

Network maps
* Parkinson disease (nt06463)
* Pathways of neurodegeneration (nt06466)

Pathways
* Parkinson disease (hsa05012)

Diseases
* Parkinson disease (H00057)

References
* Charan RA et al. Inhibition of apoptotic Bax translocation to the mitochondria is a central function of parkin. Cell Death Dis 5:e1313 (2014) doi:10.1038/cddis.2014.278
* Franco-Iborra S et al. The Parkinson Disease Mitochondrial Hypothesis: Where Are We at? Neuroscientist 22:266-77 (2016) doi:10.1177/1073858415574600
* Bose A and Beal MF. Mitochondrial dysfunction in Parkinson's disease. J Neurochem 139 Suppl 1:216-231 (2016) doi:10.1111/jnc.13731
* Bernardini JP et al. Parkin inhibits BAK and BAX apoptotic function by distinct mechanisms during mitophagy. EMBO J 38:e99916 (2019) doi:10.15252/embj.201899916
